ferredoxin--NAD(+) reductase
Rhea reaction RHEA:76999

Enzyme classification: EC 1.18.1.3, ferredoxin--NAD(+) reductase
Equation: reduced [4Fe-4S]/[3Fe-4S]-[ferredoxin] + NAD(+) + H(+) = oxidized [4Fe-4S]/[3Fe-4S]-[ferredoxin] + NADH
Left side:
- reduced [4Fe-4S]/[3Fe-4S]-[ferredoxin]: GENERIC:18799; reactive part [4Fe-4S](1+) cluster (CHEBI:33723, position 1); reactive part [3Fe-4S](0) cluster (CHEBI:47402, position 2)
- NAD(+) [NAD(1−)]: CHEBI:57540; formula C21H26N7O14P2, charge -1; SMILES NC(=O)c1ccc[n+]([C@@H]2O[C@H](COP(=O)([O-])OP(=O)([O-])OC[C@H]3O[C@@H](n4cnc5c(N)ncnc54)[C@H](O)[C@@H]3O)[C@@H](O)[C@H]2O)c1
- H(+) [hydron]: CHEBI:15378; formula H, charge 1; SMILES [H+]
Right side:
- oxidized [4Fe-4S]/[3Fe-4S]-[ferredoxin]: GENERIC:18796; reactive part [4Fe-4S](2+) cluster (CHEBI:33722, position 1); reactive part [3Fe-4S](1+) cluster (CHEBI:33751)
- NADH [NADH(2−)]: CHEBI:57945; formula C21H27N7O14P2, charge -2; SMILES NC(=O)C1=CN([C@@H]2O[C@H](COP(=O)([O-])OP(=O)([O-])OC[C@H]3O[C@@H](n4cnc5c(N)ncnc54)[C@H](O)[C@@H]3O)[C@@H](O)[C@H]2O)C=CC1
Reaction SMILES (left to right): [SH]12[Fe]3[SH]4[Fe]1[SH]1[Fe]2[SH]3[Fe+]41.S1[Fe]2S[Fe]3S[Fe]1[SH]23.NC(=O)C1=CC=C[N+]([C@@H]2O[C@H](COP(=O)([O-])OP(=O)([O-])OC[C@H]3O[C@@H](N4C=NC5=C4N=CN=C5N)[C@H](O)[C@@H]3O)[C@@H](O)[C@H]2O)=C1.[H+]>>[SH]12[Fe]3[SH]4[Fe]1[SH]1[Fe+]2[SH]3[Fe+]41.S1[Fe]2S[Fe+]3S[Fe]1[SH]23.NC(=O)C1=CN([C@@H]2O[C@H](COP(=O)([O-])OP(=O)([O-])OC[C@H]3O[C@@H](N4C=NC5=C4N=CN=C5N)[C@H](O)[C@@H]3O)[C@@H](O)[C@H]2O)C=CC1
Status: approved, chemically balanced.

Literature: PMID:2155656, PMID:1938912
